Ligand: Isoflurane
Organism: Homo sapiens

Receptors in cell-cell communication lists:
1. ATP5F1D (ATP synthase F(1) complex subunit delta, mitochondrial): listed by MetaLinksDB; metabolite activation; score 800
2. GABRA1 (Gamma-aminobutyric acid receptor subunit alpha-1): listed by MetaLinksDB; metabolite activation; score 800
3. GLRA1 (Glycine receptor subunit alpha-1): listed by MetaLinksDB; metabolite activation; score 800
4. GRIA1 (Glutamate receptor 1): listed by MetaLinksDB; metabolite inhibition; score 964
5. ITGAL (Integrin alpha-L): listed by MetaLinksDB; metabolite binding; score 819
6. KCNA1 (Potassium voltage-gated channel subfamily A member 1): listed by MetaLinksDB; metabolite activation; score 800
7. KCNK16 (Potassium channel subfamily K member 16): listed by MetaLinksDB; metabolite activation
8. KCNK2 (Potassium channel subfamily K member 2): listed by MetaLinksDB; metabolite activation